Candidate Homo sapiens genes, from OCR of the figure and alias matching: VWF, S100A10, CFTR, ANXA2
Candidate Mus musculus genes, from OCR of the figure and alias matching: Vwf, anx, S100a10, Cftr, Anxa2

Caption: Calcineurin activation by cAMP/PKA and interaction with CaM for cell secretion. (A) Activation of a CnA-like phosphatase activity by cAMP/PKA has been shown to enhance the release of von Willibrand factor (vWF) from Weibel-Palade bodies (WPB). The complex formed between S100A10 and Annexin A2 (AnxA2) by dephosphorylation of AnxA2 affects this. Notably, this cAMP/PKA activity is likely to work through the activation of CnA phosphatase in regulating AnxA2 and S100A10 complex formation. In the past, S100A10 and AnxA2 have also been shown to aid cell secretion interaction by interacting with CFTR. (B) Ca2+/CaM also activates CnA in a different pathway regulated by Ca2+ levels. These pathways (cAMP/PKA- and CaM-dependent activation of CnA) may all be working in concert in order to aid cell secretion.
Paper: Role of calcineurin biosignaling in cell secretion and the possible regulatory mechanisms. Hani Alothaid, et al. Saudi J Biol Sci. 2021 Jan;28(1):116-124. PMC7783665, F4
Pathway figure: Calcineurin activation by cAMP/PKA and interaction with CaM for cell secretion
